# FLII (FLII actin remodeling protein)

Organism: Homo sapiens
Source: CollecTRI2
Regulator class: candidate transcription cofactor
Content: signed links from curated resources and from text mining of abstracts (ExTRI2); counts in brackets are statements of an increase or a decrease

Activated targets (20):
- SRI (sorcin): ExTRI2; PMID 32504039
- KRT14 (keratin 14): ExTRI2; PMID 34948000
- AHRR (aryl hydrocarbon receptor repressor): ExTRI2; PMID 34698116
- TAS2R64P (taste 2 receptor member 64, pseudogene): ExTRI2; PMID 14966289
- ACTA2 (actin alpha 2, smooth muscle): ExTRI2 (2 up, 0 down); PMID 21984127, 19519830
- LGR6 (leucine rich repeat containing G protein-coupled receptor 6): ExTRI2; PMID 32117580
- ITGB1 (integrin subunit beta 1): ExTRI2; PMID 34361001
- MYOD1 (myogenic differentiation 1): ExTRI2; PMID 37762638
- TGFB1 (transforming growth factor beta 1): ExTRI2 (3 up, 0 down); PMID 25838352, 21984127, 19519830, 18191609
- PCNA (proliferating cell nuclear antigen): ExTRI2; PMID 32117580
- DNAH8 (dynein axonemal heavy chain 8): ExTRI2; PMID 17012787
- CCND1 (cyclin D1): ExTRI2; PMID 32117580
- FLG (filaggrin): ExTRI2; PMID 32117580
- CDC20 (cell division cycle 20): ExTRI2; PMID 32117580
- NR3C1 (nuclear receptor subfamily 3 group C member 1): ExTRI2 (2 up, 0 down); PMID 28455686
- CTNNB1 (catenin beta 1): ExTRI2; PMID 34948000
- SOX9 (SRY-box transcription factor 9): ExTRI2 (2 up, 0 down); PMID 34948000
- MYOG (myogenin): ExTRI2; PMID 37762638
- ANPEP (alanyl aminopeptidase, membrane): ExTRI2; PMID 14507917
- FLI1 (Fli-1 proto-oncogene, ETS transcription factor): GOA; PMID 17606295

Repressed targets (19):
- ANXA5 (annexin A5): ExTRI2; PMID 26497552
- AR (androgen receptor): ExTRI2; PMID 26527749
- AXIN2 (axin 2): ExTRI2; PMID 32117580
- BCAR1 (BCAR1 scaffold protein, Cas family member): ExTRI2; PMID 21430700
- CD151 (CD151 molecule (Raph blood group)): ExTRI2; PMID 19212345
- CD274 (CD274 molecule): ExTRI2; PMID 34011528
- CLDN1 (claudin 1): ExTRI2; PMID 24375017
- DAAM1 (dishevelled associated activator of morphogenesis 1): ExTRI2; PMID 20223827
- LRIG1 (leucine rich repeats and immunoglobulin like domains 1): ExTRI2; PMID 32117580
- LRRFIP1 (LRR binding FLII interacting protein 1): ExTRI2; PMID 34948000, 23099021
- MLXIPL (MLX interacting protein like): ExTRI2 (0 up, 2 down); PMID 24055811
- NLRP1 (NLR family pyrin domain containing 1): ExTRI2; PMID 37675820
- PPARG (peroxisome proliferator activated receptor gamma): ExTRI2 (0 up, 2 down); PMID 25479590
- PXN (paxillin): ExTRI2; PMID 21430700
- SRC (SRC proto-oncogene, non-receptor tyrosine kinase): ExTRI2; PMID 21430700
- TJP2 (tight junction protein 2): ExTRI2; PMID 24375017
- TLR4 (toll like receptor 4): ExTRI2 (3 up, 3 down); PMID 35883634, 23555084
- TNF (tumor necrosis factor): ExTRI2 (0 up, 2 down); PMID 22718342, 35883634
- YBX1 (Y-box binding protein 1): ExTRI2; PMID 34011528

Targets with no sign in the literature, given a positive sign by the database's default rules (8):
- CYP1A1 (cytochrome P450 family 1 subfamily A member 1): ExTRI2; PMID 34698116
- DLX3 (distal-less homeobox 3): ExTRI2; PMID 28344658
- GSN (gelsolin): ExTRI2; PMID 18588881
- RRAS (RAS related): ExTRI2; PMID 30091651
- SENP3 (SUMO specific peptidase 3): ExTRI2; PMID 28344658
- TGFB3 (transforming growth factor beta 3): ExTRI2; PMID 25838352, 19519830
- UCP1 (uncoupling protein 1): ExTRI2; PMID 32184391
- YAP1 (Yes1 associated transcriptional regulator): ExTRI2; PMID 37762638
